SNTB2: pathway-derived functional interactions
Reactome functional interaction network. Organism: Homo sapiens.

SNTB2 is functionally linked, without direction, to [same complex, shared input] AGRN, DAG1, DMD, HSPG2, LAMA1, LAMA2, LAMB1, LAMC1, SGCA, SGCB, SGCD, SGCE, SGCG, SGCZ, SSPN, UTRN.
SNTB2 is functionally linked, without direction, to [same complex] DTNA, DTNB.